enviPath rule bt0001-3568: primary Alcohol > Aldehyde

SMIRKS Representation
[H][#8:2][C:1]([H:5])([H])[#1,#6:6]>>[H:5][#6:1](-[#1,#6:6])=[O:2]
Reactant SMARTS
[H][#8:2][C:1]([H:5])([H])[#1,#6:6]
Reactant Filter SMARTS
[$([H]C(C)=O)]
Product SMARTS
[H:5][#6:1](-[#1,#6:6])=[O:2]
Product Filter SMARTS
Included in Composite Rules
bt0001
Scenarios
Reactions
Eawag BBD reaction r0002 Eawag BBD reaction r0022 Eawag BBD reaction r0172 Eawag BBD reaction r0174 Eawag BBD reaction r0176 Eawag BBD reaction r0213 Eawag BBD reaction r0221 Eawag BBD reaction r0238 Eawag BBD reaction r0267 Eawag BBD reaction r0291 Eawag BBD reaction r0393 Eawag BBD reaction r0400 Eawag BBD reaction r0603 Eawag BBD reaction r0616 Eawag BBD reaction r0651 Eawag BBD reaction r0710 Eawag BBD reaction r0729 Eawag BBD reaction r0771 Eawag BBD reaction r0786 Eawag BBD reaction r1155 Eawag BBD reaction r1270 Eawag BBD reaction r1308 Eawag BBD reaction r1433 Eawag BBD reaction r1516, Eawag BBD reaction r1538 Eawag BBD reaction r1520 Eawag BBD reaction r1525 Eawag BBD reaction r1766 Eawag BBD reaction r1839
Pathways
1,2-Dichloroethane 1-Methylnaphthalene 2-Methylnaphthalene alpha-Pinene C1 Metabolic Cycle Citronellol Cyclohexane Dodecyl sulfate Furfural Isooctane Limonene m-Cresol Methyl ethyl ketone Methyl tert-butyl ether m-Xylene N,N-Diethyl-m-toluamide n-Octane o-Xylene p-Cymene Permethrin p-Xylene Pyridoxine Toluene Toluene-4-sulfonate Vanillin
